# Xylem, shoot apex

Organism: Arabidopsis thaliana
Source: GreenCells
Tissue: shoot apex

Published markers (5):
- ACL5 (S-adenosyl-L-methionine-dependent methyltransferases superfamily protein): ACL5; https://doi.org/10.1016/j.devcel.2021.02.021
- PIN6 (Auxin efflux carrier family protein): PIN6; https://doi.org/10.1016/j.devcel.2021.02.021
- BHLH32 (basic helix-loop-helix 32): TMO5; https://doi.org/10.1016/j.devcel.2021.02.021
- PXY (Leucine-rich repeat protein kinase family protein): PXY; https://doi.org/10.1016/j.devcel.2021.02.021
- AT1G68810 (basic helix-loop-helix (bHLH) DNA-binding superfamily protein): T5L1; https://doi.org/10.1016/j.devcel.2021.02.021
